Dehydroepiandrosterone Sulfate
Rattus norvegicus, Comparative Toxicogenomics Database, MeSH D019314

Dehydroepiandrosterone Sulfate results in increased expression of protein:
- Cpt1a, Cyp4a1, Sirt1, Sirt6 (PMID 25786523)
- Bcl2, Bcl2l1 (PMID 16407456)

Dehydroepiandrosterone Sulfate results in increased expression of mRNA:
- Cyp4a1, Cyp4a3 (PMID 8700121)

Dehydroepiandrosterone Sulfate results in increased phosphorylation of protein:
- Src (PMID 16407456)

Interactions in context:
- Pertussis Toxin inhibits the reaction [Dehydroepiandrosterone Sulfate results in increased expression of BCL2 protein] (PMID 16407456)
- Pertussis Toxin inhibits the reaction [Dehydroepiandrosterone Sulfate results in increased expression of BCL2L1 protein] (PMID 16407456)
- [Dehydroepiandrosterone Sulfate co-treated with Phenobarbital] results in increased expression of CPT1A protein (PMID 25786523)
- [Dehydroepiandrosterone Sulfate co-treated with Phenobarbital] results in increased expression of CYP2C11 protein (PMID 25786523)
- [Dehydroepiandrosterone Sulfate co-treated with Phenobarbital] results in increased expression of CYP2C6 protein (PMID 25786523)
- [Dehydroepiandrosterone Sulfate co-treated with Phenobarbital] results in increased expression of CYP3A2 protein (PMID 25786523)
- [Dehydroepiandrosterone Sulfate co-treated with Phenobarbital] results in increased expression of CYP4A1 protein (PMID 25786523)
- SLC22A19 protein affects the transport of Dehydroepiandrosterone Sulfate (PMID 16079298)
- SLC22A9 protein results in increased uptake of Dehydroepiandrosterone Sulfate (PMID 18441515)

Effects on cell and tissue processes:
- [Dehydroepiandrosterone Sulfate co-treated with Phenobarbital] results in increased positive regulation of peroxisome organization, in Liver (PMID 25786523)
- Dehydroepiandrosterone Sulfate results in increased positive regulation of peroxisome organization, in Liver (PMID 25786523)
